Brachiose (cpd00217) in ModelSEED biochemistry

formula C12H22O11, charge 0, mass 342.0; SMILES OC[C@H]1O[C@H](OC[C@H]2OC(O)[C@H](O)[C@@H](O)[C@@H]2O)[C@H](O)[C@@H](O)[C@@H]1O; InChIKey DLRVVLDZNNYCBX-RTPHMHGBSA-N

Synonyms: 6-O-alpha-D-glucopyranosyl-D-glucopyranose; 6-O-alpha-D-glucopyranosyl-beta-D-glucopyranose; Hunterioside; Isomaltose; alpha-D-Glc-(1->6)-D-Glc; alpha-D-Glcp-(1->6)-D-Glcp; alpha-D-glucopyranose-(1->6)-beta-D-glucopyranose; alpha-D-glucopyranosyl-(1->6)-D-glucopyranose

KEGG C00252, G01318; MetaCyc CPD-1243, Isomaltose; ChEBI 28189; BiGG isomal

Formed in:
- D-Glucose => H2O + Brachiose (rxn14329, EC 3.2.1.10)
- H2O + DEXTRAN <=> Brachiose (rxn18006, EC 3.2.1.94)
- H2O [inside] + ATP [inside] + Brachiose [outside] => ADP [inside] + Phosphate [inside] + H+ [inside] + Brachiose [inside] (rxn18498, EC 3.6.3.18)
- Brachiose [outside] <=> Brachiose [inside] (rxn29402)
- H+ [outside] + Brachiose [outside] <=> H+ [inside] + Brachiose [inside] (rxn29575)
- H2O + Panose => D-Glucose + Brachiose (rxn45590)
- H2O + alpha-D-glucopyranosyl-(1->6)-alpha-D-glucopyranosyl-(1->3)-alpha-D-glucopyranosyl-(1->6)-D-glucopyranose <=> 2 Brachiose (rxn47776)
Consumed in:
- H2O + Brachiose <=> 2 D-Glucose (rxn01259, EC 3.2.1.10)
- H2O + Brachiose <=> beta-D-Glucose + alpha-D-Glucose (rxn15233, EC 3.2.1.10)
- H2O + Brachiose <=> 2 alpha-D-Glucose (rxn15577, EC 3.2.1.10)
- H2O + Brachiose <=> alpha-D-Glucose + D-Glucose (rxn17891, EC 3.2.1.10)
- H2O + Brachiose <=> D-Glucose + alpha-D-Glucose (rxn39310, EC 3.2.1.10)
- 2 Brachiose => 2 H2O + cyclobis-(1->3)-alpha-isomaltosyl (rxn45918, EC 3.2.1.204)
- H2O + Brachiose <=> D-Glucose + beta-D-Glucose (rxn46950, EC 3.2.1.205)
- Sucrose + Brachiose <=> D-Fructose + Isomaltosaccharide (rxn59541)
- Sucrose + Brachiose <=> D-Fructose + alpha-D-glucopyranosyl-(1->4)-[alpha-D-glucopyranosyl-(1->6)]-D-glucose (rxn59705)